MNXR163539: 4,4'-diapolycopene-4,4'-dial,donor:oxygen oxidoreductase (4,4'-diapolycopene-4,4'-dioate-forming)

Reaction: all-trans-4,4'-diapolycopene-4,4'-dioate + 2 Reduced acceptor = all-trans-4,4'-diapolycopene-4,4'-dial + 2 Acceptor + 2 H2O
Not balanced or not checked.
Compounds:
- all-trans-4,4'-diapolycopene-4,4'-dioate (MNXM10140; chebi:79063), C30H34O4, charge -2, SMILES CC(/C=C/C=C(C)/C=C/C=C(\C)C(=O)[O-])=C\C=C\C=C(C)\C=C\C=C(C)\C=C\C=C(/C)C(=O)[O-]
- Reduced acceptor (MNXM1102419; keggC:C00030)
- all-trans-4,4'-diapolycopene-4,4'-dial (MNXM4352; chebi:62450), C30H36O2, charge 0, SMILES C/C(C=O)=C\C=C\C(C)=C\C=C\C(C)=C\C=C\C=C(C)\C=C\C=C(C)\C=C\C=C(/C)C=O
- Acceptor (MNXM8975; keggC:C00028)
- H2O (WATER; mnx:WATER), H2O, charge 0, SMILES [H]O[H]
EC numbers: 1.2.99.10 (4,4'-diapolycopenoate synthase)

The same reaction in each source database:
- KEGG R11914 (4,4'-diapolycopene-4,4'-dial,donor:oxygen oxidoreductase (4,4'-diapolycopene-4,4'-dioate-forming)): 4,4'-Diapolycopenedial + 2 H2O + 2 Acceptor <=> 4,4'-Diapolycopene-4,4'-dioate + 2 Reduced acceptor
